Relations of Homo sapiens NMT1 in Comparative Toxicogenomics Database, through Pathway Commons
Gene-to-gene relations here were derived automatically, often by joining two papers through a shared chemical. They need not mean that one gene acts on the other.

NMT1 has its expression controlled by INS [PMID 28628672].
NMT1 has its state changed by CYP2D6 [PMID 15932952, 36617552]; OGA.
NMT1 is affected by 17beta-estradiol [PMID 16705744, 17404688]; 3-isobutyl-1-methyl-7H-xanthine [PMID 28628672]; 4,4'-sulfonyldiphenol [PMID 31601247]; Aflatoxin B2 alpha [PMID 30157460]; Arsenic Trioxide [PMID 20458559]; Bisphenol B [PMID 34186270]; CGP 52608 [PMID 28238834]; Copper [PMID 16600465]; FR900359 [PMID 37730182]; Manganese [PMID 16600465]; aflatoxin B1 [PMID 30157460]; aristolochic acid A [PMID 33212167]; benzo[a]pyrene [PMID 30157460]; benzo[e]pyrene [PMID 30157460]; bisphenol A [PMID 28628672]; bisphenol F [PMID 34186270]; caffeine [PMID 35688186]; coumestrol [PMID 19167446]; cyclosporin A [PMID 25562108]; cylindrospermopsin [PMID 24921660]; desloratadine; dexamethasone [PMID 28628672]; doxorubicin [PMID 29803840]; enzyme inhibitor [PMID 23301498]; genistein [PMID 16705744].
NMT1 is affected by indometacin [PMID 28628672]; ivermectin [PMID 32959892]; methapyrilene [PMID 30157460]; methylarsonous acid [PMID 20886546]; nickel atom [PMID 25583101]; paracetamol [PMID 21420995]; progesterone [PMID 17404688]; ribonucleotide; silicon dioxide [PMID 25351596]; sodium arsenite [PMID 20886546, 30528433]; tert-butyl hydroperoxide [PMID 15336504]; valproic acid [PMID 17292431, 25979313].
NMT1 is in a complex with RORA.